AHCY: innate immunity interactions
Curated in InnateDB. Organism: Homo sapiens.

CDK2 physically associates with AHCY (physical association). coimmunoprecipitation, embryonic stem cell line, PMID 21319273